Text mining of the figure suggests these Homo sapiens genes: DKK1, TGFBR1, CDH1, WNT3A, CTNNB1, SMAD2, SMAD3, SMAD7, GSK3B, SMAD4, NMI, ZEB2, LEF1, TCF3, TCF4

Caption: NMI inhibits cancer progression. NMI expression in epithelial cells inhibits the Wnt and TGFβ signaling pathways. NMI also increases the expression of DKK1, the secreted inhibitor of the LRP 5/6 receptor in the Wnt pathway. In addition, NMI increases levels of active GSK3β, thereby targeting β‐catenin for degradation. In parallel, NMI also binds STAT5 to enhance expression of its target gene SMAD7, the inhibitory SMAD, and subsequently dampens TGFβ signaling. In the absence of NMI, β‐catenin accumulates in the cytoplasm and is translocated to the nucleus where it binds TCF/LEF transcription factors to enhance transcription of Wnt pathway target genes. Decreased expression of NMI leads to enhanced transcription of EMT master regulators SLUG and ZEB2 downstream of TGFβ signaling. As a result, cells that have lost NMI undergo morphological changes and become more invasive and metastatic.
Paper: Roles of N‐Myc and STAT interactor in cancer: From initiation to dissemination. Hawley C. Pruitt, et al. Int J Cancer. 2016 Aug 1;139(3):491-500. PMC5069610, F3
Pathway figure: NMI inhibits cancer progression
